Protein complexes predicted from mass spectrometry experiments, hu.MAP 3.0, confidence level 6 of 6 (1 is the highest)
Organism: Homo sapiens
Each line gives the genes, then the name.

F5H2R2, KANK3, FMNL3, ABRA, FBXO34 -> Complex 11197.1
RGR, H2AC20, RAB37 -> Complex 11198.1
CSNK2A2, CDK11B, CSNK2B, CSNK2A1, NKAPL, HIRIP3, GPATCH2, CCNL1 -> Complex 11199.1
HBZ, VDR, CDC20B, ERMN, SIRT5 -> Complex 11200.1
IGFBP1, PTPN3, ZNF664 -> Complex 11201.1
ARHGEF10, BNIP3L, EPHB2, EPHB1, ACSM3, ATF7IP2, PARG, SPSB4, SPSB1, TTC1, SPSB2, STRA6, TLR10, SH2B1, SACS, CDC14A, SH3GLB1 -> Complex 11202.1
SLC25A52, CYP20A1, BTNL3, RNF44 -> Complex 11203.1
CA12, CDC50B, CDHR1 -> Complex 11204.1
EIF1B, MARCKS, SBDS -> Complex 11205.1
MAGEB16, HECTD4, MAGEA4, MAGEA8, P43362, UVSSA, AMOT, TCEAL8, SAXO6, FANK1, TSPYL4 -> Complex 11206.1
RAD23A, RAPSN -> Complex 11207.1
APOE, FIMP1 -> Complex 11208.1
CACNB4, ZFY, CACNB3, CACNB1, CACNB2, RBMXL3 -> Complex 11209.1
SLC30A5, SLC24A3 -> Complex 11210.1
PRMT3, PDCD2, PDCD2L, ZNF277, YBX2, ZNF711 -> Complex 11211.1
CSF1, LRRTM1, AMIGO1 -> Complex 11212.1
CIMAP2, SPMIP6, MMADHC -> Complex 11213.1
RBM20, CELF1 -> Complex 11214.1
SERPINA5, PGC, TGM4, MUC6, LRGUK -> Complex 11215.1
SNX19, UBQLN2, SLC6A5 -> Complex 11216.1
PCDHGA12, LTBP1, NPAP1, PCDHB14, PCDHGA9, PCDHGA8, PCDHGA7, PCDHGA5, PCDHGA4, PCDHGA3, PCDHGA10, PCDHA9, PCDHA11, PCDHAC2 -> Complex 11217.1
SLC16A7, NIPA2 -> Complex 11218.1
ACSBG1, CIMAP1A, DONSON, ANKRD50 -> Complex 11219.1
CTIF, FHIP1A, NAB1, HOOK3, FHIP1B, AKTIP, HOOK1 -> Complex 11220.1
CEP290, OFD1, PCNT, CEP43, PCM1, CSPP1, KIAA0753, CCDC57, CCDC14, C2CD3, CEP78, CEP170, CCDC18, CEP350, CEP135, TTLL5, MCM10, KIAA1328, MIB1, CEP57L1, SPICE1, CEP120, DLG5, PIBF1, TBC1D31, CEP95, CCDC138, CEP20, SCLT1, CCDC77, KIFC3, CEP295, CEP72, WRAP73, CEP131, ANKRD26, SSX2IP, CCDC61 -> Complex 11221.1
BTF3, PRIM1, PRIM2, POLA2, NLGN4Y, NACA2 -> Complex 11222.1
A2ML1, CAT, ZFAND4 -> Complex 11223.1
CNOT1, PABPN1L, CNOT3, GADD45B, MMP7, TOB1, NANOS2, BTG1, BTG2, TOB2, FHL2, BTG3, OBI1, RAVER1, RIBC1, CNOT9, CNOT6L, FANCD2OS, TEX13A, CNOT12, CNOT10, CNOT2, CNOT8, CNOT7, CNOT11, CNOT6 -> Complex 11224.1
KAT7, PDX1, BRPF1, JADE1, NAV3, NAV2, KAT6B, ING5, JADE3, KAT6A, PLCD4, JADE2, BRPF3, ING4 -> Complex 11225.1
UGP2, LY6G5C, LY6G5B, SPOCK2, CALR3, Q9BXT5 -> Complex 11226.1
RNF144A, NAE1, GTF2IRD2, VSTM2A, UBA3 -> Complex 11227.1
PRC1, LTBR, TRAF3, CCDC121, TCHP -> Complex 11228.1
CMSS1, CHD7 -> Complex 11229.1
PEX13, DERL3, PLXNA4, TNFSF18 -> Complex 11230.1
SCYL3, ATG2B, HDAC11, WDR45 -> Complex 11231.1
TNPO2, BTAF1, IPO8, TTI1, ZW10, ORC5, GSDME, RANBP6, SCN2B, HIP1R, CAND2, UTP20, CIAO1, STK17B, IPO7, GYPB, COX7C, SPN, NF1, EPHA1, CD40, CD70, OPRM1, PEX19, MTOR, EIF2B2, DNM2, KNTC1, GEMIN4, EFNB1, NUP160, EIF2B5, GPR17, TARBP1, ATR, COG2, PDS5A, RNF213, INTS3, TTI2, BTNL9, THADA, BZW1, DYM, HEATR3, NOP9, VSIG1, SLC39A11, VPS8, SIGLECL1, MIGA1, NUP37, TBC1D15, CIP2A, GBF1, TNPO1, GLMN, FASTKD4, HOOK2, SAAL1, VSIG2, COG3, IPO9, XPO6, NUP85, XPO4, INTS2, EIF2B3, INIP, FAM114A2, DIAPH3, PDS5B, EIF2B4, IPO11, XPO7, PLAA, TNPO3, BZW2 -> Complex 11232.1
OR10H3, CPB1, EIF5A, MCFD2, DOHH, EIF5A2, R3HDML -> Complex 11233.1
TAFA1, NRXN3 -> Complex 11234.1
FDX1, LHCGR, PITPNB, PITPNA -> Complex 11235.1
FGFR2, MORN2, C8orf74 -> Complex 11236.1
